# GLN3 regulon (part 3 of 4)

Organism: Saccharomyces cerevisiae S288c
Source: YEASTRACT+
Targets: 4942 genes: 379 with DNA binding evidence, 4870 with expression evidence, 307 with both
Sign: positive means that the factor raises the gene's expression

RRP46, ASK10, VMA21, COG2, MEP1, PPT1, VSB1, UTP8, SYF2, CBF2, ENP2, RPL24B, CCM1, GTO1, CHO2, MTR3, RTS3, TRS65, PUS6, PSD2, MSM1, RBG2, ATF2, TIM13, SKI6,
SNG1, YCH1, CIR1, SER2, RPS0A, MRPL9, YGR226C, YGR228W, PEX21, SDA1, BRF1, MRPL15, YLR317W, SFH1, RPL38, YLR326W, TMA10, CHS5, RPP0, RPL26A, YLR345W, CIS1, DIC1, ORM2, NIT3,
TAL1, DCR2, GRX8, YLR366W, RPS22B, ELO3, VID22, SMC6, RPS29A, STE23, ATP10, CST9, AFG2, BDF1, SFP1, RPL31B, GAG1, UTP21, INA1, YLR415C, VPS36, YLR419W, TUS1, MAG2, CRN1,
SEN1, IMD3, SIR3, YLR444C, RPL6B, FPR4, HMG2, LEU3, SST2, PDP3, NBP1, YLR458W, YML133C, ERO1, PGA3, NGL3, ATR1, DAT1, URA5, MDM1, ARG81, TAF13, UTP14, AIM33, TUB1,
YML084W, YML083C, YML082W, ATP18, DUS1, CPR3, HMG1, FPR3, RPL6A, TEM1, RPS1B, OGG1, IMD4, SPC2, YML053C, GSF2, PRP39, CAT2, AMD1, NDC1, RPS18B, YML6, RPS17A, NSE5, APT1,
UNG1, YML018C, MRPL39, CDC5, PLB2, YMR007W, ADI1, SEC59, ERG5, SOK2, STB4, FMS1, MRPL3, PEX12, YET2, ERB1, STV1, FET3, SAM37, RNA14, ARG7, TVP18, ABF2, ISF1, YMR084W,
YMR085W, YMR086C-A, VBA1, UTP15, SPG4, EUC1, FOL3, EPO1, ECM16, RRB1, REC114, ERG29, CIN4, RPL13B, NDE1, LDO45, LDO16, YIM2, YMR155W, ATG16, MSS11, PAH1, CEP3, ALD2, YMR173W-A,
MMT1, FPY1, YMR181C, MRPS17, SPG5, MRPL24, YMR194C-A, YMR196W, CLN1, ROT1, ERG12, GAS3, GUA1, ESC1, MTF1, RRP5, FUS2, TAF9, DFG5, YHM2, RPL20A, RKR1, GTO3, COX7, ROY1,
TIF11, SAP30, YMR265C, TMA23, URA10, SCS7, RCE1, FCP1, NGL2, MRPL33, HAS1, YMR290W-A, TDA1, SCW10, PSE1, UPA2, YMR315W, ERR3, DDI2, SNZ2, EGT2, LEM3, DAL82, SKP2, BXI1,
RPS19B, TOS6, PUS4, PRM1, CAF120, MET2, ALP1, YNL266W, GIS2, RTC4, MRPL17, NRD1, RPA49, VPS75, NAR1, LAP3, KEX2, CSL4, MGS1, PPN2, MRX7, SSB2, RIO2, RTT106, SPS19,
YNL198C, SLZ1, YNL194C, MRPL19, YNL184C, NPR1, PBR1, YNL179C, RPS3, NOP13, MDG1, YNL171C, BNI5, RIA1, RPL42A, PGA1, NSG2, YCK2, GIM3, RPC31, MFA2, MEP2, AAH1, CPT1, NRK1,
ESBP6, TOM70, NCS2, MLS1, DMA2, YNL114C, RPC19, DBP2, CYB5, NOP15, YAF9, POL1, AVT4, RAS2, RPS7B, YNL095C, APP1, YPT53, TCB2, SWS2, EOS1, APJ1, RNH201, RPL16B, RPL9B,
AQR1, YDJ1, MTQ1, GCD10, NOP2, COG5, BOP3, IDH1, SIW14, KTR5, SAM50, EFM6, FAP1, RCM1, HEF3, IDP3, PET8, RLP7, DOM34, ATO2, RPC34, YNR005C, ACC1, TIM23, RCF2,
ATP23, MPP6, SEC12, ZNG1, ALG12, EGO4, RSM19, DBP6, MRX15, AGA1, TRM112, ESF2, HOL1, BIO5, BIO3, PUL4, DSE4, YNR068C, BSC5, PAU6, BDS1, YOL163W, YOL153C, SPT20, NOP8,
RIB4, RRP40, ARG8, RTC1, PFK27, GAS4, YOL131W, YGK3, RPL25, TRM13, TRM11, HRP1, RPL18A, MCH4, SKM1, YOL107W, ITR2, IZH4, WRS1, TRM10, YOL085C, ATG19, BRX1, NBA1, RIB2,
MET22, ARG1, SPE2, GAL11, PEX15, NOP12, RPS15, YOL035C, MSE1, YAP7, LAG2, TSR4, TAT2, TOS7, RCL1, IZH2, RRP6, YSP3, UTP23, RTS1, HSP10, CIN5, DFG16, SHE4, YOR041C,
WHI2, TOM6, ETT1, TMC1, NOB1, SLD7, RPL3, GYP1, NRT1, BUD21, TMA46, RKI1, RPS7A, CRC1, RAS1, CEX1, LEO1, RGA1, ORT1, YOR131C, SIA1, GLN4, MED4, GAC1, RPS30B,
SER1, THI72, HIS3, GEP3, NPT1, RPB10, ODC2, DSC3, MKK1, RPL33B, DFR1, HES1, PUS7, SRL1, GCD1, FSF1, YTM1, PLP2, RDL1, RRP36, MPD1, YPK9, RPS10A, RRS1, MBF1,
CPA1, MCH5, NOP58, PMT3, FRT1, PDR10, KRE5, YOR338W, RPA43, RPA190, YOR342C, PYK2, PUT4, CIR2, VTS1, PDE2, PRT1, RPS12, MRS6, GPB1, GDH1, ATF1, FIT2, YOR392W, SAM3,
SAM4, DIM1, DIP5, YPL264C, KEL3, ATG41, RPL36B, HUT1, SRP68, ENV7, RVB2, SSO1, NEW1, MMT2, GRE1, RPL1A, CBP3, NIP7, DDC1, GUP2, POS5, MRN1, SPT14, MRPL40, TGS1,
YPL150W, POC4, RPL33A, COX11, RPL5, NAN1, DBP1, YPL114W, YPL113C, CAR1, GDE1, YPL108W, DPC25, MGR2, EEB1, NOG1, SSU1, RPS6A, YPL088W, RPS9A, LEE1, YPL044C, NOP4, SRL4, IRC15,
HST2, MRPS16, RRP12, LSP1, CIT3, AIM45, HAA1, SUT2, RPA135, MRX21, CMR3, ATP20, YME1, ERV2, TIF5, RPL43A, THP3, ATG11, MAK3, YMC1, ROX1, UBA3, SRP54, YPR090W, YPR099C,
MRPL51, RPL11A, PIS1, YPR123C, SCD6, RPS23B, TOM5, RRP9, ASN1, YPR150W, TDA6, RHO1, MRP2, MET16, NUT2, CSA1, RPO26, RPC82, AQY1, OPT2, YPR195C, SEA4, RTG3, SFT2, RPL32,
AVT5, RPL23A, PET112, RPS8A, YBL070C, AST1, TOD6, PIN4, ECM13, URA7, MRPL16, APL3, YBL029W, RPL19B, ACH1, LDB7, PDR3, RER2, GPI18, FLR1, KAP104, HMT1, PDX3, ATP3, QDR3,
ZTA1, FMP23, RPS11B, REG2, TRM7, TAT1, YBR071W, TEC1, MIS1, AAC3, ECM19, YPL276W, SNR19, LYS21, YLR264C-A, MNC1, SNR36, SNR41, SNR44, SNR54, SNR55, SNR66, SNR70, SNR75, SNR77,
YER087C-A

Microarray analysis - WT vs TF Deletion (indirect evidence; Staschke 2010, PMID 20233714). Strain WY798. Condition: Grown in synthetic medium (SD) (2% dextrose, 0.5% ammonium sulfate) + amino acids w/o histidine (SC medium). Cells treated for 1 h with 10 mM 3-AT. Transcription factor gene deletion. Genes negatively regulated (490):
PHO5, CCZ1, TOS1, RPL21A, PGI1, YBR197C, DER1, TDP1, ALG7, SNF5, CHA1, PDI1, FUS1, AGP1, RER1, PET18, BUD31, FIG2, ADY3, GUD1, WHI4, FMP45, UGA3, FAP7, DHH1,
RPN5, GET3, PMT1, RPS16B, BSC1, FAL1, RPC11, FMP16, PAA1, TPS2, RPA14, HMO1, YDR187C, SLY1, CBS2, UME6, YDR209C, TCP1, LYS4, MNN10, RKM4, PEX10, NSE3, ATP5, SRB7,
RAD34, FCF1, HXT7, SEM1, YPR1, RPT3, CAD1, RPN9, APT2, SSN2, ADA2, TSA2, GUK1, PKH3, PAC11, PKH1, PLM2, GMC1, EUG1, FPR2, RBA50, HPA3, RML2, HYP2, SPF1,
URA3, MMS21, GLC3, PMI40, TIR1, PRE1, GPA2, YAT2, EDC2, PHM8, GLN3, RSM18, FCY21, ARG56, RNR1, PTC2, BOI2, DSE1, SCC4, SPI1, MYG1, TOG1, SEC53, GYP8, EPL1,
MSH4, LOC1, RPN11, SAD1, FAR7, UBP6, FAB1, ATG18, HIS2, MET10, PHO4, KEG1, PRE4, YGL262W, VEL1, YGL239C, MTC3, VRG4, YGL204C, EMP24, YIP4, STR3, YGL177W, RAD54, ARI1,
ITC1, MET13, NAB2, MF(ALPHA)2, MPC1, HSF1, YGL072C, AFT1, PUS2, RIM8, JAC1, STF2, ACB1, YGR039W, SPT4, RRP46, TPC1, VMA21, SKN1, ECL1, RSR1, YGR153W, RTS3, TRS65, RNR4,
PMT6, CCH1, YGR237C, LSC2, PUP2, COQ6, HUA1, YHL050C, COS8, SBP1, ECM29, NPR3, RPL14B, GPA1, DIA4, YHR022C, MSC7, YHK8, FYV4, VMA22, STE12, RTC3, HXT5, PAL2, LSM12,
NDT80, RTT107, LAM1, YAP1801, MPC2, FMO1, OYE2, CRG1, NIT1, RRD1, CSM2, POG1, RPI1, SDP1, HPM1, SEC24, YIL108W, AIM19, THS1, SEC28, RPN2, SPO22, EFM4, YRB2, RPL34B,
MMF1, NEO1, CST6, SSM4, YIL028W, TIM44, SNL1, TIR3, URM1, VLD1, RPR2, MET28, YAP5, SEC11, INA22, DAL4, DAL3, NRE1, YIR043C, PAU1, YJL215C, YJL213W, PEX2, YJL206C, RCY1,
MBB1, RBH1, RFA3, CPS1, HAL5, TPK1, YJL163C, INO1, IDS2, ROQ1, YJL118W, MEF2, GSH1, RNR2, RRN7, SAG1, LSM8, YJR023C, HUL4, NPA3, MOG1, BNA2, ACF4, YJR084W, STE18,
JSN1, STE24, XPT1, IPA1, HMS2, BAT2, DAN1, PGU1, AAD10, THI11, SOR1, SRY1, CBT1, PXA2, SPE1, STE3, EBP2, MCD4, PIR3, APE2, SRP102, NNR2, RPT1, MRPL31, APL2,
PGM1, RAD27, HAP4, APE1, MTC2, MIF2, SRX1, MDH1, MSN4, CSE4, UGP1, TUL1, ATP7, UFD4, SFT1, VPS1, PRY2, YKR018C, DID2, GAP1, PLN1, YSR3, GLG1, CCP1, MET1,
YKR070W, YKR073C, TGL4, PTR2, YLL059C, HSU1, YCT1, GPI13, TPO1, COX17, MMM1, SFI1, RTT109, CMS1, COX12, EMA19, SPT8, SND2, SPC3, SIC1, ARP6, ALT1, GEP5, SUL2, ICT1,
ERG27, LCL2, YPS3, YLR123C, YLR124W, DCN1, ZRT2, PDC5, NHA1, SPE4, SMD3, GID11, RNH203, SHH4, DPH5, RFX1, HCR1, UPS1, PBA1, CDC123, CPR6, CDC42, BNA5, YLR252W, YLR257W,
GSY2, TMA7, SEC22, ECI1, GSP1, YLR294C, ATP14, VRP1, YLR358C, PSY3, CTF3, COX8, SPP382, PAU4, YLR462W, YRF1-5, TSL1, OGG1, LFT1, HOF1, FET3, CTF18, YMR099C, SPG4, DPI35,
GAT2, RPL13B, MRPS8, SIP18, CIK1, DFG5, RPL20A, MLO1, GFD1, DSK2, SCW10, YRF1-6, MET2, MRPL17, SUI1, MRPL19, MDG1, BNI5, YGP1, RPC31, YIP3, PBI2, YNR014W, HUB1, EGO4,
HOL1, BSC5, RIB2, PRE6, YOL037C, GAS5, PFA4, TIR2, ROD1, HSP10, TMC1, CKA2, BUD21, CMR2, SIA1, YOR139C, TOA1, DFR1, FSF1, TPO4, RAX1, PYK2, PRT1, GPB1, YOR379C,
RDR1, YOR387C, PLC1, ENV7, USV1, MIY2, PRM4, SMA1, IRC15, CMR3, TIF5, YPR077C, MDM36, YPR089W, SYT1, RPN7, RGC1, YLH47, TOM5, GPH1, RHO1, MET16, DPM1, MLC2, BDH2,
GPB2, FLC2, CLN3, POP5, GIP4, FRT2, DEP1, ERP2, ERP1, SWH1, YAR066W, YAR068W, YAR075W, SEA4, YBL073W, FMT1, SLA1, GAL7, YBR027C, NRG2, TIP1, TAT1, ALG14, TEC1, AAC3,
GWT1, YJL086C, PRY1, PRY3, JEM1, DLS1, PEP8, MHP1, TAD2, KAR2, YLL017W, MNC1, YER087C-A, YFL021C-A, YIL156W-A

Microarray analysis - wt vs TF mutant (indirect evidence; Staschke 2010, PMID 20233714). Strain EG328-1A. Condition: RNA prepared from wt and DELTAgcn2DELTAgln3 cells treated for 1 h with 10 mM 3-AT. Genes negatively regulated (165):
YBR099C, FES1, YBR113W, SLM6, DUG2, YCL065W, APA1, RRP7, HSP30, YCR102C, ADH7, PRR2, YDL186W, YDL114W, PEX19, RPN4, MCD1, PSF1, YDR114C, CTH1, ARG82, AHA1, ADR1, PCF11, RSC3,
HNT2, IRC3, ESF1, PHO92, YDR431W, YDR455C, MFA1, MEI4, FCY22, AAD6, MDJ1, SMC1, RRT5, TAN1, YGL138C, CUE3, YGL102C, YGL069C, VIR1, YGR035C, YGR139W, BTN2, YGR151C, PEX35, MVB12,
YGR210C, ZPR1, PET54, RIE1, ERV29, SPO11, YHL005C, ECM12, KSP1, ANS1, REC104, MLP2, ULP2, YIL025C, ATG45, DSN1, GAT4, MGA2, CDC6, DAS1, IME2, COY1, YKR032W, DAD2, MMP1,
HSP104, SSA2, PER33, YLR108C, YLR177W, FAR10, LCB5, YLR269C, YLR428C, YLR460C, TAF8, CVM2, MTG1, YMR135W-A, RPS16A, SPT21, HSC82, YMR209C, MRPL44, RPS10B, YMR317W, YNL324W, YNL303W, TOF1, SPS18,
PSD1, BDP1, ASI3, SIS1, PTH4, YOL079W, AIM39, YOL014W, HRD1, SGT2, YOR008C-A, STI1, YNG1, VPS5, VAM10, TFC7, FYV12, PTP2, SPR2, YOR277C, RFM1, SOG2, AMF1, BBP1, HSP82,
YAR1, MLH3, PRP46, SSE1, RQC2, HAT1, YPR014C, LEC1, SNT309, CUR1, YPR177C, YBL083C, YBR219C, CSH1, SNR190, EMT5, SNR5, SNR62, SUF16, SUF17, SUF2, SUF3, YNCK0008W, YNCB0018W, YNCC0001C,
YNCE0012W, YNCJ0002C, YNCK0005C, YNCL0044W, YNCM0010W, YNCP0004C, YNCB0005C, YNCD0001W, SUF23, YNCM0007C, YNCP0023W, YNCE0013W, YNCK0012C, YNCM0020W, YNCK0017W

Microarray analysis - wt vs TF mutant (indirect evidence; Staschke 2010, PMID 20233714). Strain EG328-1A. Condition: RNA prepared from wt and DELTAgcn4DELTAgln3 cells treated for 1 h with 10 mM 3-AT. Genes positively regulated (135):
YMC2, LYS2, YSW1, YBR209W, ROT2, HIS7, ARO4, YCL001W-A, YCR097W-A, QRI7, RTK1, KRS1, UBC13, ARP10, TMN2, NVJ3, YDR250C, YDR290W, RIB3, CAB1, HOM3, HIS1, ALD5, ILV1, VFA1,
GRX4, ECM32, FMP32, YFL032W, AGX1, CAF16, PES4, BNA6, YFR054C, ARO2, GPG1, ARO5, YGL034C, TRP5, YGL024W, BIL2, LEU1, YGR022C, ERV1, VHT1, CLD1, YGR115C, ASN2, HGH1, BIO2,
THR1, BAT1, YHR217C, AIR1, SNP1, VHR1, ACO2, GON7, YJL028W, MPS3, MHO1, ILV3, RAD26, YJR079W, YMR1, PXP2, NNF1, YJR146W, OAC1, YKL102C, YKL069W, YKL030W, MAE1, PUT3, CAF4,
UIP5, BAS1, DPS1, SPO75, GAT3, RAD5, YLR152C, ATG38, YLR334C, PHO84, VPS9, ARG80, SEG1, CTF13, YMR187C, DSS1, YMR326C, URE2, YNL228W, YNL226W, POP1, LEU4, YNL089C, SNN1, HRB1,
NRM1, LYS9, BIO4, PPM2, SPO21, LEU9, ARP8, MRM1, YOR203W, TEA1, MEK1, YAH1, YPL251W, CIN2, YPL216W, TAH18, DBF20, ATG13, NTG1, BNA4, ILS1, POP8, EDS1, BAP2, PFF1,
ICS3, LYS20, MIP6, LSR1, SNR53, SNR57, YNCM0035C, YNCP0022W, FMP49, RDN18-1

Microarray analysis - wt vs TF mutant (indirect evidence; Staschke 2010, PMID 20233714). Strain EG328-1A. Condition: RNA prepared from wt and DELTAgcn2DELTAgln3 cells treated for 1 h with 200 nM Rapamycin. Genes negatively regulated (58):
CBP6, ARL1, YBR174C, KCC4, YCR050C, HMRA1, YDL016C, MCD1, MRX14, VPS61, ESF1, MFA1, SBH1, YFL067W, RPS26A, SAE2, YGL102C, YGR035C, YGR151C, MRPS35, YIL163C, AIM20, YIL102C, YJL007C, PET191,
MDM35, YKR032W, RPL40B, YLR012C, RPS0B, CDC45, VPS65, YLR339C, YLR400W, CLU1, ASC1, RPS16A, SPT21, RPL36A, MRPL44, RPS10B, RPL18B, TOF1, YNL089C, MRPL50, YOL046C, VAM10, CDC21, ELG1, PET123,
AMF1, CIP1, YPR136C, YPR142C, FLO1, YBR219C, SNR6, SNR72

Microarray analysis - wt vs TF mutant (indirect evidence; Staschke 2010, PMID 20233714). Strain EG328-1A. Condition: RNA prepared from wt and DELTAgln3 cells treated for 1 h with 10 mM 3-AT. Genes positively regulated (57):
YCL042W, SGF29, YCR097W-A, YDL162C, YDL023C, ECM18, SPR28, BUD26, YDR544C, HAC1, YPS5, IME4, SPO74, YGL034C, YGR115C, YGR269W, MCO14, SAE3, YHR217C, YIL177C, YIL102C, YJL225C, BBC1, YJL007C, ABM1,
YJR146W, MNN4, PTK1, YLL067C, YLR140W, YLR235C, RSO55, YLR465C, YRF1-4, SPT5, YML003W, YMR031W-A, YNL089C, YNL028W, PPM2, RTG1, YOR055W, WHI5, RGS2, MEK1, YPL080C, YPL073C, TPO3, TFC3, BRN1,
AAR2, YGL006W-A, LSR1, SNR6, SNR65, ALD1, MEL1

Microarray analysis - WT vs TF Deletion (indirect evidence; Staschke 2010, PMID 20233714). Strain WY798. Condition: Grown in synthetic medium (SD) (2% dextrose, 0.5% ammonium sulfate) + amino acids w/o histidine (SC medium). Cells treated for 1 h with 200 nM rapamycin. Transcription factor gene deletion. Genes negatively regulated (494):
UGA3, GND2, MTM1, SAY1, YGR265W, FOL2, HUA1, YGR272C, RTT102, PXR1, UPA1, ZUO1, MAL13, MAL11, COS8, ARN2, EFM1, CBP2, RPL8A, WSC4, YHL026C, SNF6, DUR3, RPS20, OTU2,
ETP1, MRP4, RPL14B, TIM10, STP2, SOD2, TDA3, RPL27A, DIA4, ARG4, DED81, RPS27B, MYO1, YHI9, YHR033W, RRF1, BCD1, DOG2, INM1, FSH1, COX6, CIC1, YHR054C, FYV4, RPP1,
SSZ1, RRP3, SSF1, HTD2, RRP4, PCL5, ERG7, YHR078W, IPI1, RPF1, GAR1, HXT4, HXT1, YPT35, TRR2, CTM1, APE4, LSM12, CIA2, NDT80, SPL2, DCD1, SPO16, PEX18, MPC2,
SOL3, CDC23, DBP8, NMD3, ATG7, GND1, EGD2, UTP9, RIX1, SMN1, YHR210C, IMD2, YIL168W, SDL1, YIL165C, NIT1, VPR1, ATG32, FLX1, RPL16A, FKH1, RRT14, POG1, QDR2, PRM5,
HIS5, COX5B, YIL108W, SHQ1, DPH1, FYV10, BMT5, RSM25, YIL092W, YIL089W, AIM19, CAB2, RCI37, RPN2, SPO22, MAM33, EFM4, YRB2, YIL059C, YIL054W, RPL34B, MET30, PIG2, PKP1, NOT3,
PRM2, CST6, FAF1, YIL014C-A, YIL012W, TIR3, EST3, URM1, NAS2, BET1, SQT1, YIR016W, MET28, YAP5, MRS1, DAL81, INA22, YVH1, DAL1, DAL2, DCG1, DAL7, DAL3, LYS1, NRE1,
GTT1, YIR042C, YJL218W, IMA5, YJL215C, YJL213W, NUC1, SOP4, RPS22A, RPL39, ATP12, RPL17B, CPS1, ASG7, YJL169W, PIR5, YJL150W, RPA34, ROQ1, TIM17, RPS21B, URA2, ALB1, RPE1, UTP10,
PRM10, PAM16, MEF2, PHS1, MRPL49, RRN7, APS3, PET130, VTC4, NOP9, MPP10, SAG1, POL31, CAL4, MDE1, BNA1, NUP85, CYC1, OSM1, CBF1, MNN14, NTA1, RPA12, OPI3, MOG1,
CDC11, BNA2, ACF4, JSN1, RPL43B, YUH1, RSM26, URA8, SOD1, CPA2, YJR115W, ATP2, RPS5, YJR124C, STR2, NMD5, TIM8, MET5, IML1, PMT4, RPS4A, BAT2, DAL5, PGU1, SOR1,
YKL223W, MCH2, COS9, SRY1, JEN1, URA1, OXP1, TRP3, PEX1, DPH2, PXA2, PRS1, RPL17A, STE3, ZRT3, SNU114, EBP2, MRPL38, MCD4, PIR1, RPS27A, NNR2, LTV1, CTK1, CMC1,
PMU1, VPH2, APN1, ABF1, KTI12, APE1, YKL097C, CWP1, HOT13, RRP14, DHR2, PSG1, AAN1, LHS1, STB6, NUP120, TMA19, DEF1, SFK1, LPX2, ANR2, PTM1, AIM26, UGP1, TUL1,
YKL033W-A, TCD2, SKA1, MAK11, RAM2, SWD2, MRT4, RPL14A, MET14, MRPL13, MEH1, YKR012C, PRY2, MIC60, IRS4, ALY1, DBP7, GCN3, YKR033C, DAL80, KAE1, GAP1, YKR045C, NAP1, FMP46,
MRS4, RHO4, TRM2, RPS21A, GLG1, OAF3, PAM17, MET1, DRE2, MSA2, VPS501, TRZ1, MTD1, RPF2, OMA1, TVP38, TGL4, SRP40, PTR2, ESL2, PCK1, FLO10, GEX2, YLL065W, PAU18,
AYT1, MHT1, GTT2, YLL059C, JLP1, YCT1, YLL054C, YBT1, RPL8B, VPS13, UBI4, YLL037W, RIX7, IRC19, YLL032C, ISA1, HIF1, PUF3, YEH1, SOF1, COX17, DRS1, ORC3, THI73, SSL1,
RLP24, MEU1, SDO1, SED5, AAT2, RPL15A, SMF3, NFG1, YLR046C, FCF2, NRS1, FRS1, RPL22A, BUD28, SND2, FYV7, MEF1, RFU1, BUD20, SIC1, SRL2, EMP70, ARP6, ALT1, KIN2,
ICT1, APC9, AHP1, YLR112W, YPS3, YLR122C, YLR124W, YLR126C, DIP2, ACE2, USB1, CKI1, TIS11, RKM5, NHA1, PUT1, DPH6, RMP1, STM1, RNH203, ASP3-1, YLR156W, SHH4, RPS31, UPS2,
DPH5, TAG1, CBF5, RFX1, VTA1, SWI6, TOS4, RPL37A, SKG3, PEX13, HCR1, NCW2, NOP56, MSS51, QRI5, HMX1, SEC13, CPR6, RSA3, UTP13, YLR230W, BNA5, THI7, LIP2, ARV1,
GPN3, ERF2, RCK2, SSP120, NDL1, YLR257W, TMA7, RPS28B, NEJ1, PDR8, MCM5, DBP9, YLR279W, ECI1, NNT1, YLR287C, RPS30A, GUF1, COQ11, YLR294C, ATP14, YLR297W, ECM38, MET17, STT4,
CDA1, CDA2, CDC25, ATG39, SPH1, TAD3, YLR463C, GDH3, ECM1, GPB2, ACS1, AIM2, GEM1, GCV3, CLN3, YAL037W, FUN12, MYO4, PMT2, ERP2, NUP60, ERP1, ADE1, YAT1, YAR062W,
IMD1, YAR075W, GWT1, ARG3, TAX4, PSF2, ARG2, UTP18, YJL068C, MRPL8, ZAP1, SDH9, YJL043W, TAD2, SDC25, YIL080W, AAP1, SNR42, SNR7-L

Microarray analysis - WT vs TF Deletion (indirect evidence; Reimand 2010, PMID 20385592). Strain BY4741; S288C; R1158. Condition: Standard YPD conditions Dataset ewxtracted from The Longhorn Array Database (LAD). Transcription factor gene deletion. Genes positively regulated (351):
PAU8, PHO5, VID24, TEF2, GRS1, YBR124W, PTC4, ADH5, YBR184W, GDT1, PGI1, YBR197C, TSC10, SSH1, CTP1, HMLALPHA1, YCL065W, APA1, HIS4, FUS1, LEU2, ILV6, PGK1, YCR013C, MATALPHA1,
ERS1, PAT1, TUP1, SSB1, TRM8, VCX1, BDF2, RAD59, PSA1, SLC1, YDL041W, RPL4B, HEM13, GIS1, VBA4, SAN1, CTH1, SEC1, HMO1, UPS3, YDR187C, CCT6, NUP42, LYS4, YDR274C,
PHM6, GPI8, YDR338C, ESF1, HPT1, MRP20, ADE8, PHO8, RIB3, AFG1, ANP1, GCN4, YND1, GLN3, HIS1, FCY2, YER076C, MET6, SCS2, DSE1, OXA1, MYG1, COS4, FRS2, SAD1,
YFH7, FAR7, CSS2, HIS2, RSC8, YGL262W, PAU11, ADH4, HXK2, RTG2, HAP2, ADE57, SIP2, YIP4, YGL193C, NUP49, ARO2, RPS2, TAF6, ARC1, LSG1, MF(ALPHA)2, YGL039W, SCW11, PEX31,
YGR054W, ADE6, PIL1, YGR137W, CBF2, CYS4, TYS1, TDH3, ADE3, ZPR1, RPS0A, ENO1, ZUO1, MAL11, MUP3, RPL8A, GUT1, LAG1, THR1, VMA16, PPE1, IRE1, SAM35, STE12, TRR2,
GGA2, DMA1, YCK1, DSE2, ENO2, RPN10, RPS4B, PHO12, PAU14, YIL175W, SUC2, RRD1, VPR1, PAN6, POG1, SDP1, YIL086C, SER33, RGI2, GPP1, CBR1, RPL2B, EST3, FAA3, YIR016W,
PAU1, OPT1, RPS14B, HSP150, LCB3, IME2, SAG1, TDH2, YJR015W, RSM7, YJR115W, TDA4, YJR124C, RPS4A, HMS2, BAT2, URA1, EMC3, DPH2, STE3, YKL177W, PIR1, PIR3, YKL162C-A, PRR1,
AAT1, MDH1, NUP100, PHD1, IXR1, SWD2, URB1, AUR1, TIF1, MMP1, YLL037W, POM33, PSR1, ADE16, AFB1, YLR041W, SHM2, ALT1, ICT1, ZRT2, SLS1, STM1, SAM1, CTS1, GSP1,
YLR302C, MET17, EST2, SFH1, VPS65, NMA1, YLR339C, RPP0, TAL1, ILV5, ADE13, ELO3, STP3, CSR1, CCW14, URA4, MRPL4, SST2, PHO84, ATR1, DAT1, CTK3, SUR7, NSE5, OST6,
YML018C, PLB2, MSN2, MCM1, ADH3, ASC1, YMR119W-A, ADE17, DLT1, TIF34, NUP53, YMR155W, MRPS8, EAR1, YMR181C, FSH2, RSN1, DSK2, ADE4, ADH2, UPA2, ELP6, ERR3, EGT2, KRE1,
MCK1, TOS6, CAF40, MET2, NRD1, ADE12, YNL198C, WHI3, YNL190W, TDA7, INN1, NIS1, SUN4, POR1, MSG5, YNL028W, PUB1, SIS1, TIM23, ARC35, AGA1, POP2, HOL1, PAU6, PAU20,
MDH2, SMF1, MDY2, IZH4, WRS1, ADH1, SPE2, AKR2, WHI2, RPL3, LPX1, TUF1, YOR200W, WTM2, SRL1, YOR248W, MUM3, MBF1, SFG1, YOR333C, MRS2, YOR342C, MEK1, NDD1, ATF1,
FEX1, ERR1, PAU21, ERR2, FEX2, DIP5, YAH1, YPL251W, RPL7B, YPL197C, MF(ALPHA)1, UME1, RPL5, SSU1, RLM1, DIG1, SVL3, IRC15, YPR012W, CMR3, YPR027C, GLN1, TIP41, TIF5, SPE3,
TKL1, RPN7, CLB2, CTR1, MEP3, GDH3, FUN26, SYN8, CYS3, MDM10, ADE1, KIN3, PHO11, BNA4, KIP1, HEK2, SCT1, IPP1, RPL4A, TIP1, TEC1, MRPL8, YGR109W-A, YIL082W-A, YAL069W,
YLL044W

Microarray analysis - WT vs TF Deletion (indirect evidence; Reimand 2010, PMID 20385592). Strain BY4741; S288C; R1158. Condition: Standard YPD conditions Dataset ewxtracted from The Longhorn Array Database (LAD). Transcription factor gene deletion. Genes negatively regulated (243):
YBR090C, TIM12, YBR137W, SEC66, EHT1, VVS1, GPX2, RIB5, SPB1, KTA1, BUD3, AHC2, HMRA1, YCR097W-A, RPL35A, RPL41A, RPL41B, NDE2, USO1, YDL011C, ATP16, MCD1, VPS54, PST2, CPP3,
EMC10, SSS1, HST4, GTB1, GLO2, TIM11, XRS2, RGA2, PPN1, TFB3, MFA1, PUF6, ITR1, RPL37B, PLM2, SAM2, SOM1, MNN1, SBH2, CHO1, RNR1, RAD51, STE2, BUD27, HSP12,
RPL29, YFR035C, MTC3, COX13, VPS45, MMS2, HOP2, AGA2, ERG4, LEU1, TFG2, ACB1, YGR115C, VPS62, RPL24B, YGR151C, CHO2, RNR4, TIM13, SLI1, TAF1, PXR1, ARN2, TIM10, RPL27A,
ARG4, RPS27B, CUP1-1, CUP1-2, PCL5, NOP10, LRP1, YHR140W, RPL42B, RPC10, BAT1, IMA3, TPM2, YIL100W, RNR3, EMC5, FAF1, BAR1, DJP1, MSL1, LAA1, ELO1, INO1, ROQ1, YJL132W,
RNR2, YJL022W, BNA1, TMH11, URA8, TIM8, THI11, STE6, EBP2, KDX1, OAC1, APE1, MIF2, YKL069W, CSE4, ECM4, PRP16, RIX7, SNF7, SMF3, COX12, TRX1, STU2, EMA19, FCF2,
OSW2, SPC3, FYV7, CDC45, AHP1, YLR112W, USB1, CKI1, TIS11, PEP3, APS1, IDP2, RFX1, RPL37A, IRC20, SSP120, BOP2, RPS30A, ECM38, GAS2, SMC6, CAR2, ATP18, POB3, HUG1,
SPC2, AIM32, BUD22, IOC4, SDD2, CTF13, SNZ1, SRT1, CIN4, FPY1, SPG5, RPS10B, HOR7, COX7, TIF11, PRM15, SNO2, THI12, ATX1, SIP3, PBR1, RPL42A, YNL150W, PGA2, LSM7,
YNL146W, YNL115C, NOP15, LEU4, RHO2, YNL089C, PMS1, TOM7, SPO1, BIO5, YOL163W, PSF3, SKM1, ZEO1, INO4, MSH2, ATP19, ARG1, HSP10, YOR121C, FYV12, TOA1, SLK19, RPB10, ODC2,
PUS7, TMA16, RBL2, RDL1, RRP36, SNU66, COT1, PDR10, YOR338W, YOR345C, FIT2, FIT3, YOR389W, PLC1, IQG1, CIN2, YAR1, CHP1, GUP2, DAP1, MRX4, PEP4, NOP53, CAR1, YPL108W,
MSD1, GLR1, NOP4, YPR015C, DSS4, ATP20, ARR3, MYO4, YAT1, YAR053W, MIX23, PRX1, YBL062W, UGA2, YBR053C, ALG14, YHL009W-A, YPL060C-A

RNA-seq analysis - WT vs TF Deletion (indirect evidence; Ponomarova 2017, PMID 28964698). Strain S90. Condition: Second acidic phase (day 21): Giant colonies grown on GM solid agar (1% yeast extract, 3% glycerol, 2% agar, 30 mM CaCl2) at room temperature; colonies harvested at day 21, corresponding to the second acidic phase. Genes positively regulated (1343):
SEO1, PHO5, PBY1, VID24, IML3, RAD16, CKS1, MEC1, BMT2, MAK5, SUP45, SPP381, RPB5, CNS1, EXO5, NPL4, SMY2, SMP1, RIM2, BEM1, MET8, YBR220C, YBR225W, ABD1, AAG1,
ERT1, YBR242W, GPX2, ENP1, YBR259W, RGD1, REI1, SLM6, BIT2, EFM2, CHK1, DUG2, YBR287W, SUL1, PCA1, PHO89, COS2, VBA3, KRR1, SPB1, EMC1, MGR1, ATG22, SRO9, GFD2,
RNQ1, NFS1, YCL002C, SRD1, FEN2, PHO87, BUD23, ARE1, CTR86, PWP2, BUD31, RSA4, SRB8, TRX3, YCR087C-A, GIT1, COS7, YPD1, SHS1, GDH2, NOP6, CWC2, NHP2, ACK1, TRM8,
NUS1, DLD2, NRP1, STE7, SAS10, RPC53, NOP14, RPN5, CCT4, SRF1, YDL124W, SNA4, UBP1, TRM3, RRP42, POL3, RPN6, LUC7, SYO1, TSR1, RAD59, PSA1, LHP1, SIR2, NAT1,
PRM7, BSC1, PUS9, DBP10, RPN4, NOP1, RPT2, RAD57, SOK1, KCS1, GCV1, DAS2, FAL1, EHD3, ENA5, ENA2, ENA1, VMS1, PST1, YOS9, MAK21, RRG1, FMP16, PDC2, RRP8,
RRP1, VTC5, RLI1, ARX1, STE5, SPO71, TMN2, TMA64, TRM1, INO2, MTC5, YCF1, ENT5, RPA14, SSY1, ACL4, TRM82, SUP35, NVJ3, SCC2, ATC1, CCT6, SLY1, RVB1, NUP42,
MSS116, RKM2, MSC2, EBS1, GCD6, TCP1, CRF1, SIR4, PCF11, YDR239C, SNU56, PRP28, YDR249C, MET32, RKM4, HEL2, YDR274C, PHM6, ZIP1, HRQ1, SRP101, BFR2, PRO1, RSC3, SSF2,
ASP1, UTP4, GPI8, YDR338C, SVF1, YPS7, SBE2, TRR1, BCP1, ESC2, CDC40, ESF1, ARO10, RPT3, SXM1, UTP5, RAD30, HKR1, SIP1, RPN9, NPL3, LRS4, APT2, UTP6, TSA2,
STP1, RMT2, TRS31, PHO8, KRE2, VPS60, SLD5, PKH1, IZH1, PUF6, SAM2, YDR514C, SLF1, SPS1, AGE1, RBA50, APA2, RMD6, PRB1, PCM1, POL5, MAK10, TCA17, GTA1, GDA1,
RAD23, SPF1, SNU13, GEA2, URA3, MMS21, NOP16, YND1, NUG1, SEC3, PRP22, ISC1, RPN3, GCD11, ARB1, PHM8, KRE29, GLN3, MXR1, SAH1, MEI4, TPA1, GPP2, VTC1, PTP3,
UTP7, MET6, TSC11, SHC1, PRS2, UBC6, SSA4, NUP157, KAP123, BOI2, SLX8, DSE1, NSA2, LCP5, COM2, PMD1, YER137C, EMP65, UBP5, FTR1, SCC4, SPT15, SPI1, OXA1, BEM2,
PAB1, BCK2, CCA1, RPH1, BRR2, AGP3, ALR2, OTU1, FET5, BST1, EPL1, BUD27, CDC4, BLM10, VTC2, SPB4, DEG1, NIC96, GCN20, PTR3, MET10, PHO4, CDC26, RMD8, PRE4,
ZRT1, ZIP2, RAI1, TAD1, CSE1, EMC4, CLG1, SKI8, NCS6, STR3, TOS3, MPT5, YGL176C, NUP49, ROK1, SPO74, SUA5, CUP2, ROG1, GPI10, FLC3, SOH1, MON1, NAB2, GPG1,
PRP43, SLD3, NSA1, LSG1, NBP35, DBP3, HNM1, OLE1, YGL039W, CGR1, SCW11, KAP122, PUF4, PDR1, LEU1, CUL3, PEX31, TFG2, ECT1, CAX4, ACB1, KSS1, NQM1, UFD1, YGR054W,
MUP1, RSC1, LST7, ADE6, YGR079W, SLX9, GCD2, PDC6, NNF2, UTP22, PRP31, DRN1, NOP7, YGR117C, PPT1, UTP8, LSB1, ENP2, ECL1, GPC1, CYS4, MTR3, NSR1, TIF4631, TRS65,
PUS6, RBG2, ATF2, HGH1, CRH1, HIP1, SKI6, YPP1, ELP2, YGR201C, SER2, TRX2, ZPR1, SLI1, GPI1, CCH1, CRM1, DIE2, SMI1, PHO81, SDA1, NOP19, GND2, SAY1, MES1,
RNH70, CAB4, PXR1, UPA1, COS6, ARN2, ARN1, EFM1, MUP3, ECM29, YHL017W, DUR3, OTU2, YHL012W, PRS3, YHL008C, STE20, NEM1, RPN1, SLT2, ERC1, BRL1, BCD1, NCP1, CIC1,
SSZ1, RRP3, SSF1, RRP4, TRM5, ERG7, OSH3, YHR078W, IRE1, STE12, IPI1, RPF1, GAR1, HXT5, YPT35, FUR1, NSG1, SPL2, ARO9, SPS100, DSE2, RPC10, CRP1, IMP3, MTC6,
LAM1, PRP8, MTG2, DBP8, NMD3, IKI1, ERG9, UTP9, RIX1, RPN10, SMN1, SCH9, SKN7, CRG1, PHO12, POT1, BNR1, ESL1, MCM10, SLN1, ATG32, PAN6, SSL2, CCT2, ASG1,
MET18, RRT14, QDR1, PRM5, HPM1, YIL108W, SHQ1, DPH1, BMT5, YIL092W, UTP25, ICE2, AIR1, SER33, SPO22, EFM4, PCL7, NEO1, SYG1, MET30, NOT3, ULP2, SSM4, FAF1, SGN1,
MPH1, STS1, SQT1, MET28, YVH1, MGA2, GTT1, YIR042C, OPT1, YJL206C, RCY1, PHO90, JJJ2, HSP150, VPS35, DAS1, RPA34, YUR1, TIF2, TRK1, GCD14, ALB1, PHO86, CCT7, GZF3,
UTP10, YJL107C, GSH1, LSB6, CHS6, SAP185, BCK1, RRN7, TPH3, CCT3, VTC4, NOP9, CCT8, MPP10, MRX12, SUI2, MET3, TES1, URB2, NUP85, UTR1, RAD7, KCH1, HIT1, CBF1,
RPA12, CCT5, RFC2, LIA1, BIR1, GRR1, JJJ3, TDA4, YJR124C, VPS70, EFM3, NMD5, MET5, HIR3, HMS2, BAT2, DAN4, PGU1, COS5, YKL222C, URA1, LOS1, PTK1, DPH2, SPE1,
FAS1, PRS1, LST4, ZRT3, TPO5, SNU114, EBP2, TPK3, MCD4, PIR3, KDX1, RCN1, RSM22, AVT3, RPT1, LTV1, CTK1, RRN3, YKL107W, GFA1, UTP11, YJU2, YJU3, CUE2, SRX1,
RRP14, TEF4, DHR2, PSG1, MUD2, LHS1, YKL070W, DEF1, ASK1, ANR2, MAE1, TFA1, MAK11, SPT23, URB1, UFD4, MRT4, BYE1, AUR1, MET14, OSH6, PRY2, IRS4, DBP7, RPC37,
GMH1, GAP1, YKR041W, FMP46, TRK2, YSR3, TRM2, UTP30, KTR2, TFA2, MET1, DRE2, TRZ1, MTD1, RPF2, NUP133, PRP16, SRL3, SRP40, PCK1, BAS1, VBA5, MHT1, MMP1, YLL054C,
GRC3, RIX7, KNS1, SOF1, DRS1, YLR001C, NOC3, CMS1, NSE1, RLP24, PPR1, BRE2, MEU1, YEH2, UBR2, FRE8, FCF2, IES3, SHM2, FRS1, BMT6, PET309, RGR1, RFU1, BUD20,
FMP25, ALT1, SUL2, GIS3, KIN2, CHA4, ICT1, ERG27, REA1, REX3, YLR108C, MSL5, YPS1, DIP2, ZRT2, CKI1, NHA1, SLS1, DPH6, ACF2, SPE4, TAG1, CBF5, SAM1, EMG1,
SKG3, PEX13, PWP1, NOP56, PBA1, CDC123, RSA3, UTP13, IFH1, BUR2, CSC1, ARV1, GPN3, MAP1, IRC20, RCK2, YEF3, HAP1, LCB5, RED1, DBP9, CTS1, YLR287C, GCD7, YLR302C,
MET17, MMS22, CWC24, NMA1, MID2, NUP2, SGD1, FKS1, KAP95, ADE13, DCR2, YLR363W-A, GRX8, CSR1, IKI3, SWC7, STE23, AFG2, SKI2, DUS3, UTP21, VIP1, INA1, YLR419W, MAG2,
SEN1, ATG23, CNA1, TSR2, ECM7, FPR4, HMG2, COS3, YML131W, ERO1, ERG13, PGA3, PHO84, DAT1, BUL2, SEC65, NUP188, ARG81, YML096W, RAD10, UTP14, UFO1, TDA9, DUS1, HMG1,
OGG1, SML1, RRN11, AMD1, RAD52, NDC1, TSA1, NSE5, APT1, YML018C, PPZ1, TAF11, TRM9, SPT5, YAP1, GIS4, TRM12, MIX17, MVP1, TAF4, PLB2, CLU1, BUD22, MAC1, ARP9,
RCH1, MIH1, CCS1, ERB1, RNA14, UBX4, SEC14, NAM7, VBA1, YMR090W, NPL6, UTP15, MUB1, SPG4, EUC1, ADE17, NCW1, ECM16, POM152, RRB1, TIF34, LDO45, NUP53, HLJ1, PAH1,
MME1, DDR48, PAI3, SIP18, MMT1, CTL1, YMR181C, ADD37, RTP1, GCV2, GYL1, DML1, EFR3, CEF1, SCJ1, GUA1, UBP8, RRP5, RNA1, DFG5, RNT1, FAA4, ROY1, TRM732, RSN1,
PRP24, URA10, BUL1, DSK2, RIT1, NGL2, DSS1, HSH155, HAS1, JNM1, LCB1, ADE4, PSE1, NIP1, UPA2, ELP6, DIA1, ADH6, COS1, PFA3, EMW1, KRI1, TRF5, CLA4, MON2,
PUS4, POP3, MET2, BOR1, ORC5, FOL1, RTC4, NRD1, RAD50, MPA43, RPA49, NAR1, LAP3, KEX2, YNL234W, BNI4, ELA1, JJJ1, POP1, ALG9, MGS1, PPN2, RAP1, MER1, YNL208W,
RIO2, SPS19, PSY2, DUG3, SRP1, SWT21, UBP10, IPI3, NOP13, YNL165W, IBD2, RIA1, YNL162W-A, YGP1, NSG2, CUZ1, AAH1, KRE33, NAF1, NMA111, NCS2, RPC19, DBP2, NOP15, AVT4,
YNL095C, APP1, TCB2, SAL1, IMP4, SUN4, GCD10, NOP2, POR1, VAC7, MSG5, BOP3, BCL1, EFM6, FAP1, RCM1, HDA1, HEF3, RLP7, PRP2, URK1, PHO91, ACC1, ARE2, MPP6,
ZNG1, DBP6, ZRG17, MVD1, TRM112, YNR048W, POP2, NOG2, ESF2, FRE4, PUL4, COS10, ZPS1, GRE2, NOP8, PPM2, BSC6, YOL131W, ALR1, YGK3, TRM13, TRM11, SMF1, PAP2, NDJ1,
IZH4, SDD3, WRS1, HAL9, REX4, AVO1, BRX1, YOL075C, HST1, RTG1, RIB2, PRS5, NOP12, YOL036W, SMC5, YAP7, MDM38, TSR4, DIS3, TOS7, TLG2, HRD1, RCL1, TOP1, IZH2,
RRP6, UTP23, TSR3, YOR008C-A, TIR4, SFM1, AHC1, DFG16, DBP5, RAT1, NOB1, BUD21, TMA46, RKI1, NUP1, PIN2, VAM3, RGS2, INP53, RPO31, RPT5, RTC5, RIO1, ADE2, SFL1,
PNO1, SMP3, SLP1, MTR10, SWT1, GLN4, ALE1, HEM15, MSB1, MCA1, DED1, GEP3, NOC2, RET1, PTP2, NPT1, RFC1, ISU2, KIN4, HES1, YOR238W, ABP140, PUS7, TMA16, RPT4,
GCD1, GPN2, YTM1, MOD5, YOR283W, RRP36, RRS1, RRG7, MCH5, SNU66, NOP58, FRT1, PDR10, ALA1, KRE5, YOR338W, RPA43, RPA190, CIN1, MEK1, VTS1, PDE2, PRT1, GDH1, ATF1,
AMF1, FIT2, FIT3, SAM3, PBI1, DIM1, KEL3, YPL245W, SRP68, YAR1, SUI3, RVB2, FAS2, NEW1, GRE1, BMS1, PUS1, NIP7, SRP72, TYW1, HRR25, AFT2, YIG1, CSM4, RSA1,
PRM3, NAB3, MRN1, RTT10, CTI6, TCO89, PPQ1, TRE1, NIP100, MEX67, YPL162C, PET20, PRP46, YPL150W, ATG5, NOP53, NAN1, KAP120, TFB2, IDI1, GDE1, DPC25, SSE1, ELP4, NOG1,
RLM1, YPL088W, ELP3, MUK1, BTS1, YPL068C, OAZ1, NOP4, TRM44, ERG10, VTC3, CTF19, IRC15, RRP12, RPA135, TIF6, SRO7, GLN1, TIF5, TAH18, ATG11, TFB4, ARO7, YPR071W, NOT5,
YPR078C, ASA1, SUA7, SYT1, YPR096C, RPN7, RPC40, MRD1, ALE2, THI22, YLH47, YPR127W, SPN1, RRP9, MEP3, RRP15, NOC4, PIN3, KRE6, SGV1, TIF3, MMS1, MET16, JIP5, PZF1,
RPC82, OPT2, SGE1, GDH3, ECM1, CNE1, FLC2, RBG1, FUN12, FUN19, DRS2, MAK16, FUN30, CYS3, NUP60, BUD14, ADE1, CDC15, PHO11, PAU9, SRO77, ROX3, CDC27, YBL081W, NUP170,
KTI11, YBL071C, AST1, PRS4, UBP13, SKT5, SHP1, YBL055C, TOD6, MOH1, RRT1, URA7, YBL036C, NCL1, MCM2, PIM1, RRN6, SCT1, HIR1, PDR3, UTP20, GPI18, RCR1, FLR1, KAP104,
CHS3, RKM3, HMT1, CST26, PRP6, UBP14, TRM7, TIP1, TAT1, PFF1, RPG1, SEC18, MIS1, KHA1, DPB11, TRL1, ALY2, SCP160, NET1, UTP18, NUP82, BNA3, BIT61, ZAP1, MTR4,
UBX6, NSP1, NUP192, TAD2, HCA4, YAR009C, YCL019W, TYC1, YDR034C-D, YBL005W-B, YDR098C-B, YDR098C-A, YDR170W-A, YDR316W-B, YDR316W-A, YDR365W-B, YER160C, YER138C, ITS2-1, YFL002W-A, YGR161C-D, YGR027W-B, YGR038C-B, YJL136W-A, YJR027W,
YJR028W, YJR026W, YLR157C-B, YKL068W-A, YLR035C-A, YLR227W-B, YML045W, YML039W, YML040W, YMR045C, YNL277W-A, YNL284C-A, YNL284C-B, YNL054W-A, SLO1, YOL103W-B, YNR075C-A, YOL103W-A, YOR142W-B, YOR142W-A, ITS1-1, YOR343W-B, YOR376W-A, YPL257W-B, YPR158C-D,
SNR191, YPR137C-B, YPR137C-A, YPR158W-A, YBL005W-A, YBR012W-A, YBL071C-B, MNC1, SNR24, SNR38, SNR39, SNR44, SNR5, SNR54, YBR012W-B, YCL020W, YDR210C-D, YDR210W-B, YDR261C-D, YDR261W-A, YDR261W-B, YFL002W-B, YGR161W-A, YGR161W-B, YHR214C-B,

Systematic name: YER040W
Product: nitrogen-responsive transcriptional regulator GLN3
